Curated chemical-gene interactions, Comparative Toxicogenomics Database
Organism: Phalacrocorax auritus

The compound results in increased expression of mRNA:
- CYP1A4, CYP3A7, FGF19, HMGCR, IL16, UGT1A1 (PMID 26894911)

The compound results in decreased expression of mRNA:
- ACSL5, IGF1, THRSP (PMID 26894911)

Effects on cell and tissue processes:
- the compound results in decreased cell population proliferation, in Embryo, Nonmammalian, Hepatocytes, Cells, Cultured (PMID 26894911)

Compound: IMOL S-140 (MeSH C011582)
